Alpha adrenergic receptor signaling pathway

Organism: multiple species (generic pathway)
Source: PANTHER Pathway P00002

The adrenergic receptors play a key role in the modulation of sympathetic nervous system activity as well as a site of action for many therapeutic agents. The alpha1-adrenergic receptor subtypes (alpha1A-, alpha1B-, alpha1D) are the prime mediators of smooth muscle contraction and hypertrophic growth. These receptors, when activated, increase heart rate and have been linked to heart disease.
Website=http://www.ncbi.nlm.nih.gov/entrez/query.fcgi?cmd=Retrieve&db=pubmed&dopt=Abstract&list_uids=11454900
Website=http://www.ncbi.nlm.nih.gov/entrez/query.fcgi?cmd=Retrieve&db=pubmed&dopt=Abstract&list_uids=1461261
Website=http://www.ncbi.nlm.nih.gov/entrez/query.fcgi?cmd=Retrieve&db=pubmed&dopt=Abstract&list_uids=6323228
PMID: 11454900
PMID: 1461261
PMID: 6323228

Outcomes:
- Muscle Contraction: activators (+): Ca2+

Steps (the source gives no order; links and order are inferred where one step's product is used by another):

(1) Transport
Inputs: NE [dense core granule]
Outputs: NE
Activators (+): SNARE [dense core granule]
Where:
  NE = Adrenaline or NE
  SNARE: family of Homo sapiens SNAP25, VAMP1, VAMP3, STX10, SNAP23, STX6, VAMP2; Arabidopsis thaliana SYP61; Aspergillus nidulans FGSC A4 ANIA_08769; Bos taurus VAMP3, SNAP25, VAMP2, VAMP1, STX6; Caenorhabditis briggsae A0AAE9JL12; Caenorhabditis elegans snb-1, ric-4; Canis lupus familiaris STX10; Chlamydomonas reinhardtii CHLRE_06g290100v5; Danio rerio snap25a, snap25b; Drosophila melanogaster Snap25, nSyb, Snap24, Syb; Gallus gallus SNAP25, STX6; Macaca mulatta STX10, SNAP25, STX6, SNAP23, VAMP2; Monodelphis domestica F6XYX9, STX6; Mus musculus Snap25, Vamp1, Stx6, Vamp2, Vamp3; Ornithorhynchus anatinus STX6; Pan troglodytes STX6, VAMP2, SNAP25, STX10, VAMP3, SNAP23; Rattus norvegicus Vamp2, Stx6, Vamp1, Vamp3; Saccharomyces cerevisiae S288C SNC1; Schizosaccharomyces pombe 972h- syb1; Strongylocentrotus purpuratus GeneID_373401
Followed by: step 3, step 10

(2) Transport
Inputs: Adrenaline [dense core granule]
Outputs: Adrenaline
Activators (+): SNARE [dense core granule]
Where:
  Adrenaline = Adrenaline or NE
Followed by: step 3, step 10

(3) State transition
Inputs: Complex (Alpha1A/1B/ 1C/G-Protein/ GDP) + Adrenaline + NE
Outputs: Complex (Alpha1A/1B/ 1C/Adrenaline or NE/ G-Protein/GDP)
Where:
  Complex (Alpha1A/1B/ 1C/G-Protein/ GDP) = complex of Alpha1A/1B/1C, GDP, G-Protein
  Alpha1A/1B/1C: family of Homo sapiens ADRA2B, ADRA1A, ADRA2C, ADRA2A, ADRA1B; Bos taurus ADRA1B, ADRA1A; Canis lupus familiaris ADRA2B; Macaca mulatta ADRA2B, ADRA1A; Mus musculus Adra1d, Adra2b, Adra1a, Adra1b; Pan troglodytes ADRA1A, ADRA1B; Rattus norvegicus Adra1d, Adra1a, Adra2b
  G-Protein: family of Homo sapiens GNA11; Bos taurus GNA11; Danio rerio gna11b; Macaca mulatta GNA11; Monodelphis domestica GNA11; Mus musculus Gna11; Rattus norvegicus Gna11
  Complex (Alpha1A/1B/ 1C/Adrenaline or NE/ G-Protein/GDP) = complex of G-Protein, Adrenaline or NE, GDP, Alpha1A/1B/1C
Followed by: step 4

(4) Dissociation
Inputs: GTP + Complex (Alpha1A/1B/ 1C/Adrenaline or NE/ G-Protein/GDP)
Outputs: Complex (Alpha1A/1B/ 1C/Adrenaline or NE) + Complex (GTP/G-Protein) {active} + GDP
Where:
  Complex (Alpha1A/1B/ 1C/Adrenaline or NE) = complex of Adrenaline or NE, Alpha1A/1B/1C {active}
  Complex (GTP/G-Protein) {active} = complex of GTP, G-Protein
Followed by: step 5

(5) State transition
Inputs: PLC
Outputs: PLC {active}
Enzyme or catalyst: Complex (GTP/G-Protein) {active}
Where:
  PLC: family of Homo sapiens PLCB1, PLCB4, PLCB3, PLCB2, PLCE1; Anopheles gambiae AGAP009115, AGAP001936; Bos taurus PLCB1; Caenorhabditis elegans plc-2, plc-1, egl-8; Canis lupus familiaris PLCB4, PLCB3, PLCB2, PLCB1; Drosophila melanogaster norpA, Plc21C; Gallus gallus PLCB4; Macaca mulatta PLCB1, PLCB3, PLCB2, PLCB4; Monodelphis domestica A0A5F8GMA6, PLCB1; Mus musculus Plcb4, Plcb3, Plcb1, Plce1, Plcb2; Ornithorhynchus anatinus PLCB1; Pan troglodytes PLCB3, PLCB1, PLCB2, PLCE1, PLCB4; Rattus norvegicus Plcb4, Plcb2, Plce1, Plcb1, Plcb3
Followed by: step 6

(6) Dissociation
Inputs: PIP2
Outputs: IP3 + DAG
Enzyme or catalyst: PLC {active}
Followed by: step 9, step 7

(7) State transition
Inputs: IP3R
Outputs: IP3R {active}
Compartment: endoplasmic reticulum
Regulated by: IP3
Where:
  IP3R: family of Homo sapiens ITPR1; Bos taurus ITPR1; Gallus gallus ITPR1; Macaca mulatta ITPR1; Monodelphis domestica F6VQP7; Mus musculus Itpr1; Pan troglodytes ITPR1; Rattus norvegicus Itpr1; Xenopus tropicalis itpr1
Followed by: step 8

(8) Transport
Inputs: Ca2+ [endoplasmic reticulum]
Outputs: Ca2+
Activators (+): IP3R {active} [endoplasmic reticulum]

(9) State transition
Inputs: PKC
Outputs: PKC {active}
Enzyme or catalyst: DAG
Where:
  PKC: family of Homo sapiens PRKCD, PRKCE, PRKCA, PRKCG; Bos taurus PRKCG, PRKCE; Canis lupus familiaris PRKCD; Macaca mulatta PRKCA, PRKCE, PRKCG; Monodelphis domestica F6RA79; Mus musculus Prkcd, Prkce, Prkcg, Prkca; Pan troglodytes PRKCA, PRKCE; Rattus norvegicus Prkcd, Prkcg

(10) State transition
Inputs: Complex (Alpha1A/1B/ 1C/G-Protein/ GDP) + Adrenaline + NE
Outputs: Complex (Alpha1A/1B/ 1C/G-Protein/ GDP/Adrenaline or NE)
Where:
  Complex (Alpha1A/1B/ 1C/G-Protein/ GDP/Adrenaline or NE) = complex of Adrenaline or NE, Alpha1A/1B/1C, GDP, G-Protein

Participating genes (23): ADRA1A, ADRA1B, ADRA2A, ADRA2B, ADRA2C, GNA11, ITPR1, PLCB1, PLCB2, PLCB3, PLCB4, PLCE1, PRKCA, PRKCD, PRKCE, PRKCG, SNAP23, SNAP25, STX10, STX6, VAMP1, VAMP2, VAMP3